slc25a29, solute carrier family 25 (mitochondrial carnitine/acylcarnitine carrier), member 29 (Danio rerio)

Lipid-related gene in the LIPID MAPS Proteome Database (LMP012155). Gene ID 569608. UniProt Q4V8X8.

Synonyms: zgc:114094
Similarity: Belongs to the mitochondrial carrier (TC 2.A.29) family.
GO process: transmembrane transport (IEA)
GO component: integral component of membrane (IEA)
Domains: Mitochondrial carrier domain; Mitochondrial carrier protein; Mitochondrial substrate/solute carrier